Drug: beta-Alanine
KEGG drug D07561
Also called: Abufene (TN)

## Properties
* Formula: C3H7NO2
* Exact mass: 89.0477
* Mol weight: 89.09

## Efficacy
* Supplement (amino acid)

## Comment
* Same as: C00099

## Cross-references
* CAS: 107-95-9
* PubChem: 51091882
* ChEBI: 16958
* PDB-CCD: BAL[PDBj]
* LigandBox: D07561
* J-GLOBAL: J4.070C
